MSH2-OT1 (Homo sapiens): relations recorded in Comparative Toxicogenomics Database

MSH2-OT1 is affected by perfluorooctanoic acid [PMID 36326898].